MNXR203852: reaction in the MetaNetX namespace

Reaction: 3-methylcatechol (MNXM1064) + CO2 (MNXM13) + A (MNXM35) + H2O (WATER) = AH2 (MNXM1105763) + 6-methylsalicylate (MNXM2093) + O2 (MNXM735438)
Not balanced or not checked.
Compounds:
- 3-methylcatechol (MNXM1064; chebi:18404), C7H8O2, charge 0, SMILES CC1=CC=CC(O)=C1O
- CO2 (MNXM13; chebi:16526), CO2, charge 0, SMILES O=C=O
- A (MNXM35; chebi:13193), H4*, charge 0, SMILES [H][*]([H])([H])[H]
- H2O (WATER; mnx:WATER), H2O, charge 0, SMILES [H]O[H]
- AH2 (MNXM1105763; chebi:17499), H4*, charge 0, SMILES [H][*]([H])([H])[H]
- 6-methylsalicylate (MNXM2093; chebi:36658), C8H7O3, charge -1, SMILES CC1=CC=CC(O)=C1C(=O)[O-]
- O2 (MNXM735438; chebi:15379), O2, charge 0, SMILES O=O

The same reaction in each source database:
- Rhea 84147: 6-methylsalicylate + AH2 + O2 + H(+) = 3-methylcatechol + A + CO2 + H2O
